IFRD2 (interferon-related developmental regulator 2)
Signalling relations curated in SPIKE. Organism: Homo sapiens.

- Upstream: MYC activates (+) IFRD2 by transcription regulation. MYC putative target genes [Zeller 2006, PMID 17093053]